coralyne
Homo sapiens, Comparative Toxicogenomics Database, MeSH C000666

Coralyne results in decreased expression of protein:
- CCL2, CCL3, CCL4, CCL5, CXCL8, VEGFA (PMID 20116850)

Coralyne results in decreased expression of protein modified form:
- IL6R (PMID 20116850)
